Chang2011_MetabolicNetworkReconstruction_ChlamydomonasReinhardtii (BioModels MODEL1106200000): Inositol phosphate metabolism
Organism: Chlamydomonas reinhardtii
26 reactions and 13 genes.

reaction | equation | compartment | EC | gene rule | PMID
ATP:1D-myo-inositol-1,4,5-trisphosphate 6-phosphotransferase, nucleus | ATP + 1D-myo-Inositol 1,4,5-trisphosphate => ADP + H+ + 1D-myo-Inositol 1,4,5,6-tetrakisphosphate | nucleus | - | CRv4_Au5.s12.g4174.t1 | -
ATP:1D-myo-Inositol 1,4,5,6-tetrakisphosphate phosphotransferase, nucleus | ATP + H+ + 1D-myo-Inositol 1,4,5,6-tetrakisphosphate => ADP + 1D-myo-Inositol 1,3,4,5,6-pentakisphosphate | nucleus | - | CRv4_Au5.s12.g4174.t1 | -
D-myo-Inositol-3,4-bisphosphate 4-phosphohydrolase, nucleus | H2O + 1D-myo-Inositol 3,4-bisphosphate => 1D-myo-Inositol 3-phosphate + Phosphate | nucleus | 3.1.3.66 | CRv4_Au5.s17.g7885.t1 | -
inositol-tetrakisphosphate 1-kinase | ATP + H+ + 1D-myo-Inositol 3,4,5,6-tetrakisphosphate => ADP + 1D-myo-Inositol 1,3,4,5,6-pentakisphosphate | cytosol | - | CRv4_Au5.s1.g1337.t1 | -
inositol-pentakisphosphate 2-kinase | ATP + H+ + 1D-myo-Inositol 1,3,4,5,6-pentakisphosphate => ADP + myo-Inositol hexakisphosphate | cytosol | - | CRv4_Au5.s4.g11857.t1 | -
myo-inositol-hexakisphosphate 4-phosphohydrolase | H2O + myo-Inositol hexakisphosphate => 2 H+ + Inositol 1,2,3,5,6-pentakisphosphate + Phosphate | cytosol | 3.1.3.26, 3.1.3.62 | CRv4_Au5.s13.g4437.t1 | -
D-myo-Inositol 1,3,4,5-tetrakisphosphate 5-phosphohydrolase, nucleus | H2O + 1D-myo-Inositol 1,3,4,5-tetrakisphosphate => 1D-myo-Inositol 1,3,4-trisphosphate + Phosphate | nucleus | - | CRv4_Au5.s7.g14478.t1 | -
1D-myo-Inositol 1-phosphate phosphohydrolase | H2O + 1D-myo-Inositol 1-phosphate => myo-Inositol + Phosphate | cytosol | 3.1.3.25 | CRv4_Au5.s13.g5028.t1 or CRv4_Au5.s2.g8520.t1 or CRv4_Au5.s2.g8992.t1 | -
myo-Inositol:oxygen oxidoreductase | myo-Inositol + O2 => D-Glucuronate + H+ + H2O | cytosol | - | CRv4_Au5.s1.g1489.t1 | -
myo-inositol-3-phosphate synthase (g6p-A) | alpha-D-glucose 6 phosphate => 1D-myo-Inositol 3-phosphate | cytosol | - | CRv4_Au5.s3.g10751.t1 | -
1D-myo-Inositol 3-phosphate phosphohydrolase | H2O + 1D-myo-Inositol 3-phosphate => myo-Inositol + Phosphate | cytosol | 3.1.3.25 | CRv4_Au5.s13.g5028.t1 or CRv4_Au5.s2.g8520.t1 or CRv4_Au5.s2.g8992.t1 | -
myo-inositol-3-phosphate synthase (g6p-B) | beta-D-glucose 6-phosphate => 1D-myo-Inositol 3-phosphate | cytosol | 5.5.1.4 | CRv4_Au5.s3.g10751.t1 | -
D-myo-Inositol-1,4,5-trisphosphate 5-phosphohydrolase, nucleus | H2O + 1D-myo-Inositol 1,4,5-trisphosphate => 1D-myo-Inositol 1,4-bisphosphate + Phosphate | nucleus | - | CRv4_Au5.s7.g14478.t1 | -
methylmalonate-semialdehyde dehydrogenase (acylating) | CoA + Malonate semialdehyde + NAD+ => Acetyl-CoA + CO2 + NADH | mitochondria | - | CRv4_Au5.s16.g6565.t1 | -
ATP:1D-myo-inositol-1,3,4-trisphosphate 6-phosphotransferase | ATP + 1D-myo-Inositol 1,3,4-trisphosphate => ADP + H+ + 1D-myo-Inositol 1,3,4,6-tetrakisphosphate | cytosol | - | CRv4_Au5.s1.g1337.t1 | -
inositol-tetrakisphosphate 5-kinase | ATP + H+ + 1D-myo-Inositol 1,3,4,6-tetrakisphosphate => ADP + 1D-myo-Inositol 1,3,4,5,6-pentakisphosphate | cytosol | - | CRv4_Au5.s12.g4174.t1 | -
ATP:1D-myo-Inositol 1,4,5,6-tetrakisphosphate phosphotransferase | ATP + H+ + 1D-myo-Inositol 1,4,5,6-tetrakisphosphate => ADP + 1D-myo-Inositol 1,3,4,5,6-pentakisphosphate | cytosol | - | CRv4_Au5.s12.g4174.t1 | -
ATP:1D-myo-inositol-1,4,5-trisphosphate 6-phosphotransferase | ATP + 1D-myo-Inositol 1,4,5-trisphosphate => ADP + H+ + 1D-myo-Inositol 1,4,5,6-tetrakisphosphate | cytosol | - | CRv4_Au5.s12.g4174.t1 | -
D-myo-Inositol-3,4-bisphosphate 4-phosphohydrolase | H2O + 1D-myo-Inositol 3,4-bisphosphate => 1D-myo-Inositol 3-phosphate + Phosphate | cytosol | - | CRv4_Au5.s17.g7885.t1 | -
D-myo-Inositol 1,3,4,5-tetrakisphosphate 5-phosphohydrolase | H2O + 1D-myo-Inositol 1,3,4,5-tetrakisphosphate => 1D-myo-Inositol 1,3,4-trisphosphate + Phosphate | cytosol | - | CRv4_Au5.s7.g14478.t1 | -
inositol-tetrakisphosphate 1-kinase | ATP + 1D-myo-Inositol 1,3,4-trisphosphate => ADP + H+ + 1D-myo-Inositol 1,3,4,5-tetrakisphosphate | cytosol | - | CRv4_Au5.s1.g1337.t1 | -
D-myo-Inositol 1,3,4,5-tetrakisphosphate 3-phosphohydrolase | H2O + 1D-myo-Inositol 1,3,4,5-tetrakisphosphate => 1D-myo-Inositol 1,4,5-trisphosphate + Phosphate | cytosol | - | CRv4_Au5.s13.g4437.t1 | -
D-myo-Inositol-1,4,5-trisphosphate 5-phosphohydrolase | H2O + 1D-myo-Inositol 1,4,5-trisphosphate => 1D-myo-Inositol 1,4-bisphosphate + Phosphate | cytosol | - | CRv4_Au5.s7.g14478.t1 | -
D-myo-Inositol-1,4-bisphosphate 1-phosphohydrolase | H2O + 1D-myo-Inositol 1,4-bisphosphate => 1D-myo-Inositol 4-phosphate + Phosphate | cytosol | - | CRv4_Au5.s1.g1576.t1 | -
1D-myo-Inositol 4-phosphate phosphohydrolase | H2O + 1D-myo-Inositol 4-phosphate => myo-Inositol + Phosphate | cytosol | 3.1.3.25 | CRv4_Au5.s13.g5028.t1 or CRv4_Au5.s2.g8520.t1 or CRv4_Au5.s2.g8992.t1 | -
D-myo-Inositol 1,3,4-trisphosphate 1-phosphohydrolase | H2O + 1D-myo-Inositol 1,3,4-trisphosphate => 1D-myo-Inositol 3,4-bisphosphate + Phosphate | cytosol | - | CRv4_Au5.s1.g1576.t1 | -